Alpha-synuclein signaling
Source: NCI Pathway Interaction Database, through Pathway Commons. Organism: Homo sapiens.
These relations were computed from reaction records, so a cited paper may support only one of the underlying steps.

Relations between its molecules:
GTP affects BLK, FGR, HCK, LYN, YES1 [PMID 11160627, 11230698, 11709084, 11726541, 17349748]; FYN [PMID 11160627, 11230698, 11709084, 11726541, 11777936, 17349748 and 1 more]; LCK [PMID 1655887, 2470098, 7509794, 8025955, 8642247, 9029085 and 17 more]; SRC [PMID 7513258, 10397732, 10675331, 11136732, 11160627, 11230698 and 18 more].
lipid affects SNCA, SNCAIP.
(S)-colchicine affects SLC6A3, SNCA [PMID 11292651].
sphingosine 1-phosphate affects BLK, FGR, FYN, HCK, LCK, LYN, YES1 [PMID 11160627, 11230698, 11709084, 11726541, 17349748]; SRC [PMID 11160627, 11230698, 11709084, 11726541, 17158356, 17349748].
eosin YS dye affects SNCA [PMID 11744621].
tacrolimus (anhydrous) affects SNCA.
PRKN changes the state of SNCAIP [PMID 11590439, 15728840, 17981811]; SNCA [PMID 11431533, 11588587, 15944382].
SNCA changes the state of PPP2R5D [PMID 16030137].
UBE2L3 changes the state of SNCA [PMID 11431533, 11588587, 15944382].
UCHL1 changes the state of SNCA.
Each of BLK, FGR, HCK, LCK, LYN, YES1 controls phosphorylation of SNCA [PMID 11078745, 12096713].
CAPN1 controls phosphorylation of SNCA [PMID 12887682].
Each of CSNK2A1, GRK5 controls phosphorylation of SNCA [PMID 10617630, 10852916, 11813001, 12505616, 14579119, 14645218 and 84 more].
Each of FYN, SRC controls phosphorylation of SNCA [PMID 11078745, 11162638, 11744621, 11821392, 12096713, 12893833 and 3 more].
KLK6 controls phosphorylation of SNCA [PMID 12928483].
PPP2R5D controls phosphorylation of TH.
SYK controls phosphorylation of SNCA [PMID 11078745, 11162638, 11744621, 11821392, 12893833, 24412932 and 2 more].
UCHL1 controls phosphorylation of SNCA.
PLCB2 controls production of 1D-myo-inositol 1,4,5-trisphosphate [PMID 1319997, 1328213, 1708307, 2558572, 3144974, 7683662 and 35 more].
SNCA controls production of 1D-myo-inositol 1,4,5-trisphosphate.
Each of SLC6A3, SNCA controls transport of the chemical dopamine.
Found in complexes with one another: BAD, PRKCD, SNCA.
Found in complexes with one another: HSPA4, SNCA, STUB1.
Found in complexes with one another: PARK7, SNCA [PMID 15935068].
Found in complexes with one another: PLCB2, SNCA.
Found in complexes with one another: PLD1, SNCA.
Found in complexes with one another: PLD2, SNCA.
Found in complexes with one another: SLC6A3, SNCA.
Found in complexes with one another: SNCA, SNCAIP.
Found in complexes with one another: SNCA, TOR1A.

Genes (30): BAD, BLK, CAPN1, CSNK2A1, FGR, FYN, GRK5, HCK, HSPA4, KLK6, LCK, LYN, PARK7, PLCB2, PLD1, PLD2, PPP2R5D, PRKCD, PRKN, SLC6A3, SNCA, SNCAIP, SRC, STUB1, SYK, TH, TOR1A, UBE2L3, UCHL1, YES1
Small molecules (8): (S)-colchicine; 1D-myo-inositol 1,4,5-trisphosphate; GTP; dopamine; eosin YS dye; lipid; sphingosine 1-phosphate; tacrolimus (anhydrous)